Relations of Homo sapiens DNAJC19P5 in Comparative Toxicogenomics Database, through Pathway Commons

DNAJC19P5 is affected by S-(1,2-dichlorovinyl)-L-cysteine [PMID 35811015]; lipopolysaccharide [PMID 35811015]; methylparaben [PMID 31745603].